Organism: Helicobacter pylori (strain J99 / ATCC 700824) (Campylobacter pylori J99)

Sub-pathway: S-methyl-5-thio-alpha-D-ribose 1-phosphate from S-methyl-5'-thioadenosine (hydrolase route)
Step 1 of 2: Aminodeoxyfutalosine nucleosidase, gene mtnN (jhp_0082), UniProt Q9ZMY2, EC 3.2.2.30, 3.2.2.9
  6-amino-6-deoxyfutalosine + H2O = dehypoxanthine futalosine + adenine [RHEA:33079] PMID:20954236, PMID:22891633
  S-adenosyl-L-homocysteine + H2O = S-(5-deoxy-D-ribos-5-yl)-L-homocysteine + adenine [RHEA:17805] PMID:20954236, PMID:22891633
  S-methyl-5'-thioadenosine + H2O = 5-(methylsulfanyl)-D-ribose + adenine [RHEA:13617] PMID:20954236, PMID:22891633
  5'-deoxyadenosine + H2O = 5-deoxy-D-ribose + adenine [RHEA:29859] PMID:20954236, PMID:22891633
  Regulation: Is inhibited by the transition state analog BuT-DADMe-ImmA. This compound is also able to inhibit H.pylori growth and is more efficient than antibiotics commonly used in ulcer therapy.

Pathway: L-methionine biosynthesis via salvage pathway (amino-acid biosynthesis) in Helicobacter pylori (strain J99 / ATCC 700824) (Campylobacter pylori J99).
